Androstane-3,17-diol
Macaca fascicularis, Comparative Toxicogenomics Database, MeSH D015113

Interactions in context:
- UGT2B33 protein results in increased glucuronidation of Androstane-3,17-diol (PMID 10579317)
